HEM12 (SGD:S000002454)
Organism: Saccharomyces cerevisiae S288C
Type: Gene Ontology causal activity model

Annotated activities:
- HEM12 acts in heme biosynthetic process [mutant phenotype: PMID 1471989]
- HEM12 has uroporphyrinogen decarboxylase activity [mutant phenotype: PMID 7035824]
Other statements:
- HEM12 (located in cytoplasm) [high throughput direct assay: PMID 14562095]
- HEM12 (located in nucleus) [high throughput direct assay: PMID 14562095]